Relations of Homo sapiens ACADL in Recon X, through Pathway Commons
Pathway Commons derived these pairs by rule from the database's reactions. Any PMIDs belong to those reactions, and may not test the pair.

ACADL catalyses a step that follows the step catalysed by ACAA2 [PMID 1047780, 4721607, 7775433, 7923814, 8241273, 8973539 and 7 more]; ACADM [PMID 1047780, 8973539, 9469587, 9819701, 10407780, 11135616 and 1 more]; ACADSB [PMID 1047780, 8973539, 9469587, 9819701, 10407780, 11135616 and 1 more]; ACO1 [PMID 7061426, 7150652, 8717435, 11768308, 16906315]; ACO2 [PMID 7061426, 7150652, 8717435, 11768308, 16906315]; ACOX1 [PMID 1047780, 7775433, 8973539, 9469587, 9819701, 10407780 and 3 more]; ACSL1 [PMID 1047780, 8973539, 9784915, 10407780, 10479480, 10675551 and 3 more]; ACSL3 [PMID 1047780, 8973539, 9784915, 10407780, 10479480, 10675551 and 3 more]; ACSL4 [PMID 1047780, 8973539, 9784915, 10407780, 10479480, 10675551 and 3 more]; ACSL5 [PMID 1047780, 8973539, 9784915, 10407780, 10479480, 10675551 and 3 more]; ACSS1 [PMID 7061426, 7150652, 8717435, 11768308, 16906315]; ACSS2 [PMID 7061426, 7150652, 8717435, 11768308, 16906315]; ACSS3 [PMID 7061426, 7150652, 8717435, 11768308, 16906315]; ADH1A [PMID 1047780, 8973539, 11135616]; ADH1B [PMID 1047780, 8973539, 11135616]; ADH1C [PMID 1047780, 8973539, 11135616]; ADH4 [PMID 1047780, 8973539, 11135616]; ADH5 [PMID 1047780, 8973539, 11135616]; ADH6 [PMID 1047780, 8973539, 11135616]; ADH7 [PMID 1047780, 8973539, 11135616]; AK5 [PMID 10215863, 11768308]; AMACR [PMID 9469587, 9819701, 10407780]; CMPK1 [PMID 10462544, 11768308, 11912132]; CPT2 [PMID 8973539, 10407780, 11356167]; ECHS1 [PMID 1047780, 7775433, 7923814, 8973539, 9469587, 9568246 and 5 more].
ACADL catalyses a step that follows the step catalysed by ECI1 [PMID 7775433, 8973539, 10407780, 11356167]; ECI2 [PMID 7775433, 8973539, 10407780, 11356167]; ETFA [PMID 1047780, 3170610, 7601336, 8973539, 9469587, 9819701 and 3 more]; ETFB [PMID 1047780, 3170610, 7601336, 8973539, 9469587, 9819701 and 3 more]; HADH [PMID 7775433, 8973539, 10407780, 11356164, 11356167]; HADHB [PMID 1047780, 1540149, 1550553, 7775433, 7923814, 8973539 and 9 more]; HSD17B10 [PMID 7775433, 8973539, 10407780, 11356164, 11356167]; HSD17B4 [PMID 7775433, 8973539, 10407780, 11356164, 11356167]; NME1 [PMID 11768308]; NME2 [PMID 11768308]; NME3 [PMID 11768308]; NME6 [PMID 11768308]; OTC [PMID 7061426, 7150652, 8717435, 11768308, 16906315]; RRM1 [PMID 11768308, 14729598]; RRM2 [PMID 11768308, 14729598]; SDHA [PMID 1047780, 6945861, 8973539, 9469587, 9819701, 10407780 and 2 more]; SDHB [PMID 1047780, 6945861, 8973539, 9469587, 9819701, 10407780 and 2 more]; SDHC [PMID 1047780, 6945861, 8973539, 9469587, 9819701, 10407780 and 2 more]; SDHD [PMID 1047780, 6945861, 8973539, 9469587, 9819701, 10407780 and 2 more]; SLC25A19 [PMID 11226231, 11768308]; TUBA8 [PMID 1047780, 7775433, 7923814, 8973539, 9469587, 9568246 and 6 more].
ACADL catalyses a step that precedes the step catalysed by ACAA2 [PMID 1047780, 4721607, 7775433, 7923814, 8241273, 8973539 and 9 more]; ACAD10 [PMID 1047780, 2565344, 3035565, 7698750, 8276399, 8973539 and 8 more]; ACAD11 [PMID 1047780, 2565344, 3035565, 7698750, 8276399, 8973539 and 8 more]; ACAD8 [PMID 1047780, 2565344, 3035565, 7698750, 8276399, 8973539 and 9 more]; ACAD9 [PMID 1047780, 2565344, 3035565, 7698750, 8276399, 8973539 and 8 more]; ACADM [PMID 1047780, 1730577, 1912723, 2565344, 3035565, 7318031 and 15 more]; ACADS [PMID 1047780, 2565344, 3035565, 7698750, 8276399, 8973539 and 10 more]; ACADSB [PMID 1047780, 2565344, 3035565, 7698750, 8276399, 8973539 and 9 more]; ACADVL [PMID 1047780, 8973539, 9469587, 9510849, 9819701, 10407780 and 7 more]; ACOX1 [PMID 1047780, 7775433, 8973539, 9469587, 9819701, 10407780 and 3 more]; ACSL1 [PMID 1047780, 8973539, 9784915, 10407780, 10479480, 10675551 and 3 more]; ACSL3 [PMID 1047780, 8973539, 9784915, 10407780, 10479480, 10675551 and 3 more]; ACSL4 [PMID 1047780, 8973539, 9784915, 10407780, 10479480, 10675551 and 3 more]; ACSL5 [PMID 1047780, 8973539, 9784915, 10407780, 10479480, 10675551 and 3 more]; ADH1A [PMID 1047780, 8973539, 11135616]; ADH1B [PMID 1047780, 8973539, 11135616]; ADH1C [PMID 1047780, 8973539, 11135616]; ADH4 [PMID 1047780, 8973539, 11135616]; ADH5 [PMID 1047780, 8973539, 11135616]; ADH6 [PMID 1047780, 8973539, 11135616]; ADH7 [PMID 1047780, 8973539, 11135616]; AK5 [PMID 10215863, 11768308]; AMACR [PMID 9469587, 9819701, 10407780]; CHDH [PMID 1047780, 8973539, 9469587, 9819701, 10407780, 11135616 and 2 more]; CMPK1 [PMID 10462544, 11768308, 11912132].
ACADL catalyses a step that precedes the step catalysed by DMGDH [PMID 1047780, 1123190, 8973539, 9469587, 9819701, 10407780 and 3 more]; ECHS1 [PMID 1047780, 1540149, 1730577, 1912723, 7318031, 7775433 and 13 more]; ECI1 [PMID 7775433, 8973539, 10407780, 11356167]; ECI2 [PMID 7775433, 8973539, 10407780, 11356167]; GCDH [PMID 1047780, 8973539, 9469587, 9819701, 10407780, 11135616 and 1 more]; GPD2 [PMID 1047780, 8549872, 8973539, 9469587, 9819701, 10407780 and 3 more]; HADH [PMID 1047780, 7775433, 8973539, 9469587, 9819701, 10407780 and 5 more]; HADHB [PMID 1047780, 1540149, 1550553, 7775433, 7923814, 8973539 and 10 more]; HSD17B10 [PMID 7775433, 8973539, 10407780, 11356164, 11356167]; HSD17B4 [PMID 7775433, 8973539, 10407780, 11356164, 11356167]; IVD [PMID 1047780, 8973539, 9214289, 9469587, 9819701, 10407780 and 2 more]; NME1 [PMID 11768308]; NME2 [PMID 11768308]; NME3 [PMID 11768308]; NME6 [PMID 11768308]; NT5C2 [PMID 8450671, 11768308]; PIPOX [PMID 1047780, 8973539, 9469587, 9819701, 10407780, 10444331 and 2 more]; PRODH [PMID 1047780, 8973539, 9469587, 9819701, 10192398, 10407780 and 2 more]; SARDH [PMID 1047780, 8973539, 9469587, 9819701, 10407780, 10444331 and 2 more]; SDHA [PMID 1047780, 6945861, 8973539, 9469587, 9819701, 10407780 and 2 more]; SDHB [PMID 1047780, 6945861, 8973539, 9469587, 9819701, 10407780 and 2 more]; SDHC [PMID 1047780, 6945861, 8973539, 9469587, 9819701, 10407780 and 2 more]; SDHD [PMID 1047780, 6945861, 8973539, 9469587, 9819701, 10407780 and 2 more]; SLC25A19 [PMID 11226231, 11768308]; TUBA8 [PMID 1047780, 7775433, 7923814, 8973539, 9469587, 9568246 and 6 more].
ACADL controls consumption of 2'-deoxyadenosine 5'-monophosphate(2-) [PMID 11768308]; 4(R),8-dimethyl-trans-2-nonenoyl-CoA [PMID 9469587, 9819701, 10407780]; FAD [PMID 1047780, 8973539, 9469587, 9819701, 10407780, 11135616 and 1 more]; dADP(3-) [PMID 11768308]; palmitoleoyl-CoA(4-) [PMID 1047780, 8973539, 11135616].
ACADL controls production of 2'-deoxyadenosine 5'-monophosphate(2-) [PMID 11768308]; 4(R),8-dimethyl-trans-2-nonenoyl-CoA [PMID 9469587, 9819701, 10407780]; FAD [PMID 1047780, 8973539, 9469587, 9819701, 10407780, 11135616 and 1 more]; dADP(3-) [PMID 11768308]; palmitoleoyl-CoA(4-) [PMID 1047780, 8973539, 11135616].